Wnt/Beta-catenin signaling pathway
Relevance of the stroma and epithelial-mesenchymal transition (EMT) for the rheumatic diseases. Nathan J Zvaifler. Arthritis Res Ther. 2006;8(3):210-210. PMC1526619, F1

Wnt/β-catenin signaling pathway. In resting cells, glycogen synthase kinase 3 (GSK3β) is in a complex with CK1, β-catenin, axin and adenomatous polyposis coli protein. In this state, β-catenin is primed for phosphorylation by GSK3β. The phosphorylated β-catenin is degraded by ubiquitination. In the activated state (upon Wnt binding to Fz), Wnt-Fz and LDL receptor-related protein 5/6 (LRP) coordinate Dvl (disheveled, an adaptor protein) activation, which results in recruitment of axin to the plasma membrane. This leads to dissociation and inactivation of GSK3β, which can no longer phosphorylate β-catenin. Free β-catenin translocates to the nucleus and induces gene expression in a complex with LEF-1/T cell factor (TCF) family transcription factors, down regulating E-cadherin genes and initiating epithelial mesenchymal transition. (Adapted from [8].)

Possible Homo sapiens genes, matched automatically to the figure's text: WNT1, GSK3B, APC, CTNNB1
